Pentose phosphate pathway in Thioalkalivibrio sulfidiphilus (strain HL-EbGR7)

Class: Carbohydrate degradation

Sub-pathway: D-ribose 5-phosphate from D-ribulose 5-phosphate (non-oxidative stage)
Step 1 of 1: Ribose-5-phosphate isomerase A, gene rpiA (Tgr7_2775), UniProt B8GNF8, EC 5.3.1.6
  aldehydo-D-ribose 5-phosphate = D-ribulose 5-phosphate [RHEA:14657]
  Evidence for the pathway: by sequence model

Sub-pathway: D-glyceraldehyde 3-phosphate and beta-D-fructose 6-phosphate from D-ribose 5-phosphate and D-xylulose 5-phosphate (non-oxidative stage)
Step 2 of 3: Transaldolase, gene tal (Tgr7_2719), UniProt B8GMX9, EC 2.2.1.2
  D-sedoheptulose 7-phosphate + D-glyceraldehyde 3-phosphate = D-erythrose 4-phosphate + beta-D-fructose 6-phosphate [RHEA:17053]
  Location: Cytoplasm
  Function: Transaldolase involved in the non-oxidative phase in the pentose phosphate pathway. Catalyzes the reversible conversion of sedoheptulose-7-phosphate and D-glyceraldehyde 3-phosphate into erythrose-4-phosphate and beta-D-fructose 6-phosphate. Transaldolase is important for the balance of metabolites in the pentose-phosphate pathway.
  Evidence for the pathway: by sequence model
